Idarubicin
organism not stated, Comparative Toxicogenomics Database, MeSH D015255

Interactions in context:
- AKR1B10 protein results in decreased susceptibility to Idarubicin (PMID 21640744)
- AKR1B10 protein results in increased reduction of Idarubicin (PMID 21640744)
- [epalrestat results in decreased activity of AKR1B10 protein] which results in increased susceptibility to Idarubicin (PMID 21640744)

Effects on cell and tissue processes:
- Idarubicin results in increased apoptotic process, in HL-60 Cells (PMID 19038561)
- Dimethyl Sulfoxide inhibits the reaction [Idarubicin results in increased DNA catabolic process] (PMID 19183515)
- Idarubicin results in increased DNA catabolic process (PMID 19183515)
- Thiourea inhibits the reaction [Idarubicin results in increased DNA catabolic process] (PMID 19183515)
- [Idarubicin binds to Iron] which results in increased positive regulation of reactive oxygen species biosynthetic process (PMID 25920575)
- [[Idarubicin binds to Iron] which results in increased positive regulation of reactive oxygen species biosynthetic process] which results in increased abundance of Hydroxyl Radical (PMID 25920575)
